# Clobazam (JAN/USAN/INN)
KEGG drug D01253
Also called: Mystan (TN); Onfi (TN)

[Properties]
Formula: C16H13ClN2O2
Exact mass: 300.0666
Mol weight: 300.74

[Efficacy]
Anticonvulsant, Minor tranquilizer

[Diseases]
Lennox-Gastaut syndrome

[Pathways of the targets]
Neuroactive ligand-receptor interaction (hsa04080)
GABAergic synapse (hsa04727)

[Metabolism]
Enzyme: CYP3A4, CYP2C19

[Class]
Neuropsychiatric agent
DG01567  GABA-A receptor agonist
DG01914  Anxiolytics, benzodiazepine derivatives
DG03199  Antiepileptic agent
DG02036  Benzodiazepine derivative, antiepileptic
Metabolizing enzyme substrate
DG01639  CYP2C19 substrate
DG01633  CYP3A/CYP3A4 substrate
DG02913  CYP3A4 substrate

[Products]
CLOBAZAM (American Health Packaging), CLOBAZAM (Amneal Pharmaceuticals NY LLC), CLOBAZAM (Amneal Pharmaceuticals NY LLC), CLOBAZAM (Ascend Laboratories), CLOBAZAM (Ascend Laboratories), CLOBAZAM (Bionpharma), CLOBAZAM (Bionpharma), CLOBAZAM (Breckenridge Pharmaceutical), CLOBAZAM (CELLTRION USA), CLOBAZAM (Cadila Healthcare Limited), CLOBAZAM (Camber Pharmaceuticals), CLOBAZAM (Camber Pharmaceuticals), CLOBAZAM (Lannett Company), CLOBAZAM (Lannett Company), CLOBAZAM (Lupin Pharmaceuticals), CLOBAZAM (Lupin Pharmaceuticals), CLOBAZAM (MSN LABORATORIES PRIVATE LIMITED), CLOBAZAM (Micro Labs Limited), CLOBAZAM (Mylan Pharmaceuticals), CLOBAZAM (NorthStar RxLLC), CLOBAZAM (NorthStar RxLLC), CLOBAZAM (Sandoz), CLOBAZAM (Taro Pharmaceuticals U.S.A.), CLOBAZAM (Taro Pharmaceuticals U.S.A.), CLOBAZAM (Taro Pharmaceuticals U.S.A.), CLOBAZAM (Upsher-Smith Laboratories), CLOBAZAM (Upsher-Smith Laboratories), CLOBAZAM (VistaPharm), CLOBAZAM (West-Ward Pharmaceuticals Corp.), CLOBAZAM (West-Ward Pharmaceuticals Corp.), CLOBAZAM (Zydus Pharmaceuticals (USA))

[Classification]
Anatomical Therapeutic Chemical (ATC) classification > N NERVOUS SYSTEM > N05 PSYCHOLEPTICS > N05B ANXIOLYTICS > N05BA Benzodiazepine derivatives > N05BA09 Clobazam
USP drug classification > Anticonvulsants > Gamma-aminobutyric Acid (GABA) Augmenting Agents > Benzodiazepines > Clobazam
Therapeutic category of drugs in Japan > 1  Agents affecting nervous system and sensory organs > 11  Agents affecting central nervous system > 113  Antiepileptics > 1139  Others
Drug groups > Neuropsychiatric agent > DG01567  GABA-A receptor agonist
Drug groups > Neuropsychiatric agent > DG01914  Anxiolytics, benzodiazepine derivatives
Drug groups > Neuropsychiatric agent > DG03199  Antiepileptic agent > DG02036  Benzodiazepine derivative, antiepileptic
Drug groups > Metabolizing enzyme substrate > DG01639  CYP2C19 substrate
Drug groups > Metabolizing enzyme substrate > DG01633  CYP3A/CYP3A4 substrate > DG02913  CYP3A4 substrate
Drug classes > Neuropsychiatric agent > DG03199  Antiepileptic agent
Target-based classification of drugs > Ion channels > Ligand-gated ion channels > GABA (ionotropic) > GABR
New drug approvals in the USA [br08319.html] > New molecular entities and new therapeutic biological products
New drug approvals in Japan [br08318.html] > Drugs with new active ingredients
New drug approvals in the USA, Europe and Japan [br08328.html] > Approval dates by FDA, EMA and PMDA
Drug metabolizing enzymes and transporters [br08309.html] > Drug metabolizing enzymes
Pharmacogenomic biomarkers [br08341.html] > Polymorphisms and mutations affecting drug response
Narcotics and psychotropics in Japan [br08308.html] > Psychotropics by Cabinet order Article 3 (78 substances)

[Comment]
Benzodiazepine derivative
Therapeutic category: 1139
ATC code: N05BA09
Product: D01253<JP/US>

[Cross-references]
CAS: 22316-47-8
PubChem: 7848316
ChEBI: 31413
LigandBox: D01253
J-GLOBAL: J11.411A
